Glycine receptor complex, GLRA2-GLRB
Organism: Homo sapiens
Complex Portal accession: CPX-7844
Assembly: Heteropentamer

Ligand-gated chloride channel, the activation of which results in a chloride ion flow across the membrane regulated by the chloride ion equilibrium potential. This induces membrane hyperpolarization which, in turn, inhibits neuronal activity.

Gene Ontology: glycine-gated chloride channel complex (GO:0016935); chloride transmembrane transport (GO:1902476); extracellularly glycine-gated chloride channel activity (GO:0016934); glycine binding (GO:0016594); glycinergic synapse (GO:0098690)

Components:
GLRA2 (Glycine receptor subunit alpha-2, UniProt P23416), 4 copies
GLRB (Glycine receptor subunit beta, UniProt P48167), 1 copy

Ligands: Glycine (CHEBI:15428)
Rhea reactions: RHEA:29823
Reactome: R-HSA-9676814
ChEMBL targets: CHEMBL4296075
Evidence: biological system reconstruction evidence based on paralogy evidence used in manual assertion (ECO:0005546)
References: PMID 35526563, PMID 36016557